W 7
Rattus norvegicus, Comparative Toxicogenomics Database, MeSH C017967

W 7 results in increased expression of mRNA:
- Mt1a (PMID 8128501)

W 7 results in decreased activity of protein:
- Nos3 (PMID 1374468)

Interactions in context:
- W 7 inhibits the reaction [rutecarpine binds to AHR protein] (PMID 19853001)
- W 7 inhibits the reaction [Ouabain results in increased expression of ATP1B1 mRNA] (PMID 11204457)
- W 7 inhibits the reaction [CALM1 protein binds to NOS1 protein] (PMID 17098364)
- W 7 inhibits the reaction [Cadmium results in increased activity of CASP3 protein] (PMID 24144892)
- W 7 inhibits the reaction [Methamphetamine results in increased cleavage of CASP3 protein] (PMID 26923100)
- W 7 inhibits the reaction [rutecarpine binds to CYP1A1 promoter] (PMID 19853001)
- W 7 inhibits the reaction [Tetrachlorodibenzodioxin results in increased expression of CYP1A1 protein] (PMID 23298284)
- W 7 inhibits the reaction [Calcimycin results in increased activity of and results in increased phosphorylation of MAPK1 protein] (PMID 11914123)
- W 7 inhibits the reaction [Dinoprost results in increased activity of and results in increased phosphorylation of MAPK1 protein] (PMID 11914123)
- W 7 inhibits the reaction [[Norepinephrine co-treated with Timolol] results in increased activity of and results in increased phosphorylation of MAPK1 protein] (PMID 11914123)
- W 7 inhibits the reaction [Calcimycin results in increased activity of and results in increased phosphorylation of MAPK3 protein] (PMID 11914123)
- W 7 inhibits the reaction [Dinoprost results in increased activity of and results in increased phosphorylation of MAPK3 protein] (PMID 11914123)
- W 7 inhibits the reaction [[Norepinephrine co-treated with Timolol] results in increased activity of and results in increased phosphorylation of MAPK3 protein] (PMID 11914123)
- W 7 binds to and results in decreased activity of NOS1 protein (PMID 17098364)
- W 7 inhibits the reaction [POMC protein modified form results in increased chemical synthesis of Adrenal Cortex Hormones] (PMID 2993719)

Effects on cell and tissue processes:
- W 7 inhibits the reaction [Cadmium results in increased apoptotic process], in Skull, Osteoblasts (PMID 24144892)
- W 7 inhibits the reaction [Resveratrol results in increased positive regulation of nitric oxide biosynthetic process], in Loop of Henle (PMID 25314136)
- W 7 inhibits the reaction [Cadmium results in increased release of cytochrome c from mitochondria], in Skull, Osteoblasts (PMID 24144892)
- W 7 inhibits the reaction [Norepinephrine results in increased vasoconstriction], in Kidney (PMID 3080585)
